Nox4: innate immunity interactions
Curated in InnateDB. Organism: Mus musculus.

CYBA interacts with Nox4 (physical association). fluorescent resonance energy transfer, epithelial cell, embryonic kidney cell line, PMID 15322091; coimmunoprecipitation, epithelial cell, embryonic kidney cell line, PMID 15322091